Thyroxine
Bos taurus, Comparative Toxicogenomics Database, MeSH D013974

Thyroxine results in increased expression of mRNA:
- FGF9 (PMID 22798350)

Interactions in context:
- Methimazole inhibits the reaction [TSHB protein results in increased secretion of Thyroxine] (PMID 20530234)
- perchlorate inhibits the reaction [TSHB protein results in increased secretion of Thyroxine] (PMID 20530234)
- Propylthiouracil inhibits the reaction [TSHB protein results in increased secretion of Thyroxine] (PMID 20530234)
- TSHB protein results in increased secretion of Thyroxine (PMID 20530234)
